Genome-scale metabolic model of Staphylococcus epidermidis ATCC 12228 (BioModels MODEL2012220002): sep01230
Organism: Staphylococcus epidermidis ATCC 12228
96 reactions and 100 genes.

1. Aspartate kinase, EC 2.7.2.4
   L-Aspartate + ATP -> 4-Phospho-L-aspartate + ADP  (cytosol)
   Genes: NP_764563.1 or NP_764628.1

2. Aspartate-semialdehyde dehydrogenase, EC 1.2.1.11
   L-Aspartate 4-semialdehyde + NADP+ + Phosphate <-> 4-Phospho-L-aspartate + H+ + NADPH  (cytosol)
   Genes: NP_764629.1

3. Citrate synthase, EC 2.3.3.1, 2.3.3.16, 2.3.3.3
   Acetyl-CoA + H2O + Oxaloacetate -> Citrate + CoA + H+  (cytosol)
   Genes: NP_764926.1

4. Aconitate hydratase, EC 4.2.1.3
   Citrate <-> Isocitrate  (cytosol)
   Genes: NP_764587.1

5. Isocitrate dehydrogenase (NADP), EC 1.1.1.42
   Isocitrate + NADP+ <-> 2-Oxoglutarate + CO2 + NADPH  (cytosol)
   Genes: NP_764925.1

6. Glutamate synthase  NADH2, EC 1.4.1.14
   2-Oxoglutarate + L-Glutamine + H+ + NADH -> 2 L-Glutamate + NAD+  (cytosol)
   Genes: (NP_765583.1 and NP_765866.1) or (NP_765866.1 and NP_765867.1)

7. N-acetylglutamate synthase, EC 2.3.1.1
   Acetyl-CoA + L-Glutamate -> N-Acetyl-L-glutamate + CoA + H+  (cytosol)
   Genes: NP_764766.1

8. Acetylglutamate kinase, EC 2.7.2.8
   N-Acetyl-L-glutamate + ATP -> N-Acetyl-L-glutamyl 5-phosphate + ADP  (cytosol)
   Genes: NP_764765.1

9. N-acetyl-g-glutamyl-phosphate reductase, EC 1.2.1.38
   N-Acetyl-L-glutamyl 5-phosphate + H+ + NADPH -> N-Acetyl-L-glutamate 5-semialdehyde + NADP+ + Phosphate  (cytosol)
   Genes: NP_764767.1

10. Acetylornithine transaminase, EC 2.6.1.11
   N-Acetyl-L-glutamate 5-semialdehyde + L-Glutamate -> N2-Acetyl-L-ornithine + 2-Oxoglutarate  (cytosol)
   Genes: NP_764764.1

11. Ornithine transacetylase, EC 2.3.1.35
   N2-Acetyl-L-ornithine + L-Glutamate -> N-Acetyl-L-glutamate + Ornithine  (cytosol)
   Genes: NP_763868.1 or NP_764766.1

12. Ornithine carbamoyltransferase, EC 2.1.3.3
   Carbamoyl phosphate + Ornithine <-> L-Citrulline + H+ + Phosphate  (cytosol)
   Genes: NP_763658.1 or NP_763784.1 or NP_765771.1

13. Argininosuccinate synthase, EC 6.3.4.5
   L-Aspartate + ATP + L-Citrulline -> AMP + N(omega)-(L-Arginino)succinate + H+ + Diphosphate  (cytosol)
   Genes: NP_764212.1

14. Argininosuccinate lyase, EC 4.3.2.1
   N(omega)-(L-Arginino)succinate -> L-Arginine + Fumarate  (cytosol)
   Genes: NP_764211.1

15. Isoleucine transaminase, EC 2.6.1.42
   2-Oxoglutarate + L-Isoleucine <-> (S)-3-Methyl-2-oxopentanoate + L-Glutamate  (cytosol)
   Genes: NP_763873.1

16. Glutamine synthetase, EC 6.3.1.2
   ATP + L-Glutamate + Ammonium -> ADP + L-Glutamine + H+ + Phosphate  (cytosol)
   Genes: NP_764542.1

17. Anthranilate synthase, EC 4.1.3.27
   Chorismate + L-Glutamine -> Anthranilate + L-Glutamate + H+ + Pyruvate  (cytosol)
   Genes: (NP_764043.1 and NP_764603.1) or (NP_764603.1 and NP_764604.1)

18. Anthranilate phosphoribosyltransferase, EC 2.4.2.18
   Anthranilate + 5-Phospho-alpha-D-ribose 1-diphosphate -> Diphosphate + N-(5-Phospho-D-ribosyl)anthranilate  (cytosol)
   Genes: NP_764605.1

19. Phosphoribosylanthranilate isomerase (irreversible), EC 5.3.1.24
   N-(5-Phospho-D-ribosyl)anthranilate -> 1-(2-Carboxyphenylamino)-1-deoxy-D-ribulose 5-phosphate  (cytosol)
   Genes: NP_764607.1

20. Indole-3-glycerol-phosphate synthase, EC 4.1.1.48
   1-(2-Carboxyphenylamino)-1-deoxy-D-ribulose 5-phosphate + H+ -> C'-(3-Indolyl)-glycerol 3-phosphate + CO2 + H2O  (cytosol)
   Genes: NP_764606.1

21. Tryptophan synthase (indoleglycerol phosphate), EC 4.2.1.20
   C'-(3-Indolyl)-glycerol 3-phosphate + L-Serine -> Glyceraldehyde 3-phosphate + H2O + L-Tryptophan  (cytosol)
   Genes: NP_764608.1 and NP_764609.1

22. Fructose-bisphosphate aldolase, EC 4.1.2.13
   D-Fructose 1,6-bisphosphate <-> Dihydroxyacetone phosphate + Glyceraldehyde 3-phosphate  (cytosol)
   Genes: NP_765278.1 or NP_765711.1

23. Triose-phosphate isomerase, EC 5.3.1.1
   Dihydroxyacetone phosphate <-> Glyceraldehyde 3-phosphate  (cytosol)
   Genes: NP_764114.1

24. Glyceraldehyde-3-phosphate dehydrogenase, EC 1.2.1.12, 1.2.1.59
   Glyceraldehyde 3-phosphate + NAD+ + Phosphate <-> 3-Phospho-D-glyceroyl phosphate + H+ + NADH  (cytosol)
   Genes: NP_764112.1 or NP_764916.1

25. Phosphoglycerate kinase, EC 2.7.2.3
   3-Phospho-D-glycerate + ATP <-> 3-Phospho-D-glyceroyl phosphate + ADP  (cytosol)
   Genes: NP_764113.1

26. Transaldolase, EC 2.2.1.2
   Glyceraldehyde 3-phosphate + Sedoheptulose 7-phosphate <-> D-Erythrose 4-phosphate + D-Fructose 6-phosphate  (cytosol)
   Genes: NP_765004.1

27. 3-deoxy-D-arabino-heptulosonate 7-phosphate synthetase, EC 2.5.1.54
   D-Erythrose 4-phosphate + H2O + Phosphoenolpyruvate -> 2-Dehydro-3-deoxy-D-arabino-heptonate 7-phosphate + Phosphate  (cytosol)
   Genes: NP_764965.1

28. 3-dehydroquinate synthase, EC 4.2.3.4
   2-Dehydro-3-deoxy-D-arabino-heptonate 7-phosphate -> 3-Dehydroquinate + Phosphate  (cytosol)
   Genes: NP_764709.1

29. 3-dehydroquinate dehydratase, irreversible, EC 4.2.1.10
   3-Dehydroquinate -> 3-Dehydroshikimate + H2O  (cytosol)
   Genes: NP_764147.1

30. Transketolase, EC 2.2.1.1
   D-Erythrose 4-phosphate + D-Xylulose 5-phosphate <-> D-Fructose 6-phosphate + Glyceraldehyde 3-phosphate  (cytosol)
   Genes: NP_764580.1

31. Transketolase, EC 2.2.1.1
   Alpha-D-Ribose 5-phosphate + D-Xylulose 5-phosphate <-> Glyceraldehyde 3-phosphate + Sedoheptulose 7-phosphate  (cytosol)
   Genes: NP_764580.1

32. Tryptophan synthase (indoleglycerol phosphate), EC 4.1.2.8, 4.2.1.20
   C'-(3-Indolyl)-glycerol 3-phosphate -> Glyceraldehyde 3-phosphate + Indole  (cytosol)
   Genes: NP_764609.1

33. Tryptophan synthase (indole), EC 4.2.1.122, 4.2.1.20
   Indole + L-Serine -> H2O + L-Tryptophan  (cytosol)
   Genes: NP_764609.1

34. Histidinol-phosphate transaminase, EC 2.6.1.9
   L-Glutamate + 3-(Imidazol-4-yl)-2-oxopropyl phosphate -> 2-Oxoglutarate + L-Histidinol phosphate  (cytosol)
   Genes: NP_764059.1

35. Leucine transaminase, EC 2.6.1.42, 2.6.1.6, 2.6.1.67
   2-Oxoglutarate + L-Leucine <-> 4-Methyl-2-oxopentanoate + L-Glutamate  (cytosol)
   Genes: NP_763873.1

36. Phenylalanine transaminase, EC 2.6.1.1, 2.6.1.5, 2.6.1.57, 2.6.1.9, 2.6.1.42, 2.6.1.58
   2-Oxoglutarate + L-Phenylalanine <-> L-Glutamate + Phenylpyruvate  (cytosol)
   Genes: NP_764059.1

37. Tyrosine transaminase, EC 2.6.1.1, 2.6.1.5, 2.6.1.57, 2.6.1.9
   2-Oxoglutarate + L-Tyrosine <-> 3-(4-Hydroxyphenyl)pyruvate + L-Glutamate  (cytosol)
   Genes: NP_764059.1

38. Valine transaminase, EC 2.6.1.42, 2.6.1.6
   3-Methyl-2-oxobutanoate + L-Glutamate -> 2-Oxoglutarate + L-Valine  (cytosol)
   Genes: NP_763873.1

39. Glutamate synthase (NADPH), EC 1.4.1.13
   2-Oxoglutarate + L-Glutamine + H+ + NADPH -> 2 L-Glutamate + NADP+  (cytosol)
   Genes: NP_765866.1 and NP_765867.1

40. 2-aceto-2-hydroxybutanoate synthase, EC 2.2.1.6
   2-Oxobutanoate + H+ + Pyruvate -> (S)-2-Aceto-2-hydroxybutanoate + CO2  (cytosol)
   Genes: (NP_765210.1 and NP_765211.1) or (NP_765211.1 and NP_765699.1)

41. Ketol-acid reductoisomerase (2-Acetolactate), EC 1.1.1.86
   (S)-2-Aceto-2-hydroxybutanoate + H+ + NADPH -> (R)-2,3-Dihydroxy-3-methylpentanoate + NADP+  (cytosol)
   Genes: NP_765212.1

42. Dihydroxy-acid dehydratase (2,3-dihydroxy-3-methylpentanoate), EC 4.2.1.9
   (R)-2,3-Dihydroxy-3-methylpentanoate -> (S)-3-Methyl-2-oxopentanoate + H2O  (cytosol)
   Genes: NP_765209.1

43. Acetolactate synthase, EC 2.2.1.6
   H+ + 2 Pyruvate -> (S)-2-Acetolactate + CO2  (cytosol)
   Genes: (NP_765210.1 and NP_765211.1) or (NP_765211.1 and NP_765699.1)

44. KARA1i, EC 1.1.1.86
   (S)-2-Acetolactate + H+ + NADPH -> (R)-2,3-Dihydroxy-3-methylbutanoate + NADP+  (cytosol)
   Genes: NP_765212.1

45. Dihydroxy-acid dehydratase (2,3-dihydroxy-3-methylbutanoate), EC 4.2.1.9
   (R)-2,3-Dihydroxy-3-methylbutanoate -> 3-Methyl-2-oxobutanoate + H2O  (cytosol)
   Genes: NP_765209.1

46. 2-isopropylmalate synthase, EC 2.3.3.13
   3-Methyl-2-oxobutanoate + Acetyl-CoA + H2O -> 3-Carboxy-3-hydroxy-4-methylpentanoate + CoA + H+  (cytosol)
   Genes: NP_765213.1

47. 2-isopropylmalate hydratase, EC 4.2.1.33
   2-Isopropylmaleate + H2O <-> 3-Carboxy-3-hydroxy-4-methylpentanoate  (cytosol)
   Genes: NP_765215.1 and NP_765216.2

48. Ketol-acid reductoisomerase (2,3-dihydroxy-3-methylbutanoate), EC 1.1.1.383, 1.1.1.86
   (R)-2,3-Dihydroxy-3-methylbutanoate + NADP+ -> (S)-2-Acetolactate + H+ + NADPH  (cytosol)
   Genes: NP_765212.1

49. Dihydrodipicolinate synthase
   L-Aspartate 4-semialdehyde + Pyruvate -> 2,3-Dihydrodipicolinate + H+ + 2 H2O  (cytosol)
   Genes: NP_764630.1

50. Dihydrodipicolinate reductase (NADPH), EC 1.3.1.26
   2,3-Dihydrodipicolinate + H+ + NADPH -> NADP+ + 2,3,4,5-Tetrahydrodipicolinate  (cytosol)
   Genes: NP_764631.1

51. Tetrahydrodipicolinate succinylase, EC 2.3.1.117
   H2O + Succinyl-CoA + 2,3,4,5-Tetrahydrodipicolinate -> CoA + N-Succinyl-2-L-amino-6-oxoheptanedioate  (cytosol)
   Genes: NP_764632.1

52. Imidazole-glycerol-3-phosphate synthase, EC 2.4.2.-, 4.1.3.-
   L-Glutamine + 5-[(5-phospho-1-deoxyribulos-1-ylamino)methylideneamino]-1-(5-phosphoribosyl)imidazole-4-carboxamide -> 5-Amino-1-(5-Phospho-D-ribosyl)imidazole-4-carboxamide + D-erythro-1-(Imidazol-4-yl)glycerol 3-phosphate + L-Glutamate + H+  (cytosol)
   Genes: NP_763829.1 and NP_763831.1

53. Imidazoleglycerol-phosphate dehydratase, EC 4.2.1.19
   D-erythro-1-(Imidazol-4-yl)glycerol 3-phosphate -> H2O + 3-(Imidazol-4-yl)-2-oxopropyl phosphate  (cytosol)
   Genes: NP_763828.1

54. Cysteine synthase, EC 2.5.1.47, 2.5.1.65
   O-Acetyl-L-serine + Hydrogen sulfide -> Acetate + L-Cysteine  (cytosol)
   Genes: NP_765825.1 or NP_765879.1

55. O-succinylhomoserine lyase (L-cysteine), EC 2.5.1.48
   L-Cysteine + O-Succinyl-L-homoserine -> L-Cystathionine + H+ + Succinate  (cytosol)
   Genes: NP_765934.1

56. Cystathionine b-lyase, EC 4.4.1.8
   L-Cystathionine + H2O -> L-Homocysteine + Ammonium + Pyruvate  (cytosol)
   Genes: NP_765935.1

57. Homocysteine S-methyltransferase, EC 2.1.1.-, 2.1.1.10
   S-Adenosyl-L-methionine + L-Homocysteine -> S-Adenosyl-L-homocysteine + H+ + L-Methionine  (cytosol)
   Genes: NP_765936.1

58. S-adenosylhomocysteine nucleosidase, EC 3.2.2.9
   S-Adenosyl-L-homocysteine + H2O -> Adenine + S-Ribosyl-L-homocysteine  (cytosol)
   Genes: NP_764840.1

59. S-ribosylhomocysteine cleavage enzyme, EC 4.4.1.21
   S-Ribosyl-L-homocysteine -> 4,5-dihydroxy-2,3-pentanedione + L-Homocysteine  (cytosol)
   Genes: NP_765287.1

60. Methionine synthase, EC 2.1.1.13
   5-Methyltetrahydrofolate + L-Homocysteine -> L-Methionine + 5,6,7,8-Tetrahydrofolate  (cytosol)
   Genes: NP_765936.1 and NP_765937.1

61. Methionine adenosyltransferase, EC 2.5.1.6
   ATP + H2O + L-Methionine -> S-Adenosyl-L-methionine + Phosphate + Diphosphate  (cytosol)
   Genes: NP_765013.1

62. 5 methyltetrahydropteroyltriglutamate homocysteine S methyltransferase, EC 2.1.1.14
   5 Methyltetrahydropteroyltri L glutamate C25H36N8O12 + L-Homocysteine <-> Tetrahydropteroyltri L glutamate C24H34N8O12 + L-Methionine  (cytosol)
   Genes: NP_765937.1

63. Glycine hydroxymethyltransferase, reversible, EC 2.1.2.1
   L-Serine + 5,6,7,8-Tetrahydrofolate <-> Glycine + H2O + 5,10-Methylenetetrahydrofolate  (cytosol)
   Genes: NP_765265.1

64. 5,10-methylenetetrahydrofolate reductase (NADH), EC 1.5.1.20
   H+ + 5,10-Methylenetetrahydrofolate + NADH -> 5-Methyltetrahydrofolate + NAD+  (cytosol)
   Genes: NP_765936.1

65. 5 10 methylenetetrahydrofolatereductase  NADPH, EC 1.5.1.20
   H+ + 5,10-Methylenetetrahydrofolate + NADPH -> 5-Methyltetrahydrofolate + NADP+  (cytosol)
   Genes: NP_765936.1

66. Diaminopimelate decarboxylase, EC 4.1.1.20
   Meso-2,6-Diaminoheptanedioate + H+ -> CO2 + L-Lysine  (cytosol)
   Genes: NP_764635.1

67. Enolase, EC 4.2.1.11
   D-Glycerate 2-phosphate <-> H2O + Phosphoenolpyruvate  (cytosol)
   Genes: NP_764116.1

68. 3-phosphoshikimate 1-carboxyvinyltransferase, EC 2.5.1.19
   Phosphoenolpyruvate + Shikimate 5-phosphate <-> 5-O-(1-Carboxyvinyl)-3-phosphoshikimate + Phosphate  (cytosol)
   Genes: NP_764708.1

69. Chorismate synthase, EC 4.2.3.5
   5-O-(1-Carboxyvinyl)-3-phosphoshikimate -> Chorismate + Phosphate  (cytosol)
   Genes: NP_764710.1

70. Chorismate mutase, EC 5.4.99.5
   Chorismate -> Prephenate  (cytosol)
   Genes: NP_764881.1 or NP_764965.1

71. Prephenate dehydrogenase, EC 1.3.1.12
   NAD+ + Prephenate -> 3-(4-Hydroxyphenyl)pyruvate + CO2 + NADH  (cytosol)
   Genes: NP_764602.1

72. Prephenate dehydratase, EC 4.2.1.51, 4.2.1.91
   H+ + Prephenate -> CO2 + H2O + Phenylpyruvate  (cytosol)
   Genes: NP_765154.1

73. Pyruvate kinase, EC 2.7.1.40
   ADP + H+ + Phosphoenolpyruvate -> ATP + Pyruvate  (cytosol)
   Genes: NP_764928.1

74. Histidinol dehydrogenase, EC 1.1.1.23
   H2O + L-Histidinol + 2 NAD+ -> 3 H+ + L-Histidine + 2 NADH  (cytosol)
   Genes: NP_763827.1

75. Homoserine dehydrogenase (NADPH), EC 1.1.1.3
   L-Homoserine + NADP+ <-> L-Aspartate 4-semialdehyde + H+ + NADPH  (cytosol)
   Genes: NP_764564.1

76. Homoserine O trans acetylase, EC 2.3.1.31
   Acetyl-CoA + L-Homoserine <-> CoA + O Acetyl L homoserine  (cytosol)
   Genes: NP_763566.1

77. Homoserine kinase, EC 2.7.1.39
   ATP + L-Homoserine -> ADP + H+ + O-Phospho-L-homoserine  (cytosol)
   Genes: NP_764566.1

78. Threonine synthase, EC 4.2.3.1
   H2O + O-Phospho-L-homoserine -> Phosphate + L-Threonine  (cytosol)
   Genes: NP_764565.1

79. THRAi, EC 4.1.2.5
   L-Threonine -> Acetaldehyde + Glycine  (cytosol)
   Genes: NP_764550.1

80. 3-isopropylmalate dehydrogenase, EC 1.1.1.85
   3-Carboxy-2-hydroxy-4-methylpentanoate + NAD+ -> 3-Carboxy-4-methyl-2-oxopentanoate + H+ + NADH  (cytosol)
   Genes: NP_765214.1

81. 2-Oxo-4-methyl-3-carboxypentanoate decarboxylation, EC 1.1.1.85
   3-Carboxy-4-methyl-2-oxopentanoate + H+ -> 4-Methyl-2-oxopentanoate + CO2  (cytosol)
   Genes: NP_765214.1 (can also be spontaneous)

82. 3-isopropylmalate dehydratase, EC 4.2.1.33
   3-Carboxy-2-hydroxy-4-methylpentanoate <-> 2-Isopropylmaleate + H2O  (cytosol)
   Genes: NP_765215.1 and NP_765216.2

83. Pyrroline-5-carboxylate reductase, EC 1.5.1.2
   1-Pyrroline-5-carboxylate + 2 H+ + NADPH -> NADP+ + L-Proline  (cytosol)
   Genes: NP_764741.1

84. Phosphoglycerate mutase, EC 5.4.2.1, 5.4.2.11, 5.4.2.12
   D-Glycerate 2-phosphate <-> 3-Phospho-D-glycerate  (cytosol)
   Genes: NP_764115.1 or NP_764142.1 or NP_765550.1 or NP_765701.1 or NP_765919.1

85. Phosphoglycerate dehydrogenase, EC 1.1.1.95
   3-Phospho-D-glycerate + NAD+ -> 3-Phosphohydroxypyruvate + H+ + NADH  (cytosol)
   Genes: NP_764956.1 or NP_765101.1

86. Phosphoribosylpyrophosphate synthetase, EC 2.7.6.1
   ATP + Alpha-D-Ribose 5-phosphate <-> AMP + H+ + 5-Phospho-alpha-D-ribose 1-diphosphate  (cytosol)
   Genes: NP_765838.1

87. ATP phosphoribosyltransferase, EC 2.4.2.17
   ATP + 5-Phospho-alpha-D-ribose 1-diphosphate + 6 H+ -> Diphosphate + 1-(5-Phosphoribosyl)-ATP  (cytosol)
   Genes: NP_763826.1

88. Phosphoribosyl-ATP pyrophosphatase, EC 3.6.1.31
   H2O + 1-(5-Phosphoribosyl)-ATP -> 7 H+ + Diphosphate + 1-(5-Phosphoribosyl)-AMP  (cytosol)
   Genes: NP_763832.1

89. Phosphoribosyl-AMP cyclohydrolase, EC 3.5.4.19
   H2O + 1-(5-Phosphoribosyl)-AMP -> 1-(5-Phosphoribosyl)-5-[(5-phosphoribosylamino)methylideneamino]imidazole-4-carboxamide  (cytosol)
   Genes: NP_763832.1

90. 1-(5-phosphoribosyl)-5-[(5-phosphoribosylamino)methylideneamino)imidazole-4-carboxamide isomerase, EC 5.3.1.16
   1-(5-Phosphoribosyl)-5-[(5-phosphoribosylamino)methylideneamino]imidazole-4-carboxamide -> 5-[(5-phospho-1-deoxyribulos-1-ylamino)methylideneamino]-1-(5-phosphoribosyl)imidazole-4-carboxamide  (cytosol)
   Genes: NP_763830.1

91. Ribose-5-phosphate isomerase, EC 5.3.1.6
   Alpha-D-Ribose 5-phosphate <-> D-Ribulose 5-phosphate  (cytosol)
   Genes: NP_765466.1

92. Ribulose 5-phosphate 3-epimerase, EC 5.1.3.1
   D-Ribulose 5-phosphate <-> D-Xylulose 5-phosphate  (cytosol)
   Genes: NP_764452.1

93. Succinyl-diaminopimelate desuccinylase, EC 3.5.1.18
   H2O + N-Succinyl-LL-2,6-diaminoheptanedioate -> LL-2,6-Diaminoheptanedioate + Succinate  (cytosol)
   Genes: NP_763771.1 or NP_764979.1

94. L-serine deaminase, EC 4.3.1.15, 4.3.1.17, 4.3.1.19
   L-Serine -> Ammonium + Pyruvate  (cytosol)
   Genes: NP_765635.1 and NP_765636.1

95. Shikimate kinase, EC 2.7.1.71
   ATP + Shikimate -> ADP + H+ + Shikimate 5-phosphate  (cytosol)
   Genes: NP_764779.1

96. O succinylhomoserine lyase  elimination   reversible, EC 2.5.1.48, 4.2.99.9, 4.3.1.-
   H2O + O-Succinyl-L-homoserine -> 2-Oxobutanoate + H+ + Ammonium + Succinate  (cytosol)
   Genes: NP_765878.1

Genes: NP_764765.1, NP_764766.1, NP_765210.1, NP_765211.1, NP_765699.1, NP_764587.1, NP_764764.1, NP_764767.1, NP_764840.1, NP_764605.1, NP_764043.1, NP_764603.1, NP_764604.1, NP_764211.1, NP_764212.1, NP_764629.1, NP_764563.1, NP_764628.1, NP_763826.1, NP_764881.1, NP_764965.1, NP_764710.1, NP_764926.1, NP_765825.1, NP_765879.1, NP_765935.1, NP_764635.1, NP_765209.1, NP_764631.1, NP_764630.1, NP_764709.1, NP_764147.1, NP_764116.1, NP_765278.1, NP_765711.1, NP_764112.1, NP_764916.1, NP_765265.1, NP_764542.1, NP_765583.1, NP_765866.1, NP_765867.1, NP_765936.1, NP_763827.1, NP_764564.1, NP_763566.1, NP_764566.1, NP_764059.1, NP_764925.1, NP_763829.1, NP_763831.1, NP_763828.1, NP_764606.1, NP_763873.1, NP_765214.1, NP_765215.1, NP_765216.2, NP_765213.1, NP_765212.1, NP_765013.1, NP_765937.1, NP_763658.1, NP_763784.1, NP_765771.1, NP_763868.1, NP_764741.1, NP_764956.1, NP_765101.1, NP_764113.1, NP_764115.1, NP_764142.1, NP_765550.1, NP_765701.1, NP_765919.1, NP_764602.1, NP_765154.1, NP_764607.1, NP_763832.1, NP_763830.1, NP_765838.1, NP_764708.1, NP_764928.1, NP_765287.1, NP_764452.1, NP_765466.1, NP_763771.1, NP_764979.1, NP_765635.1, NP_765636.1, NP_764779.1, NP_765934.1, NP_765878.1, NP_765004.1, NP_764632.1, NP_764550.1, NP_764565.1, NP_764580.1, NP_764114.1, NP_764608.1, NP_764609.1